Relations of Homo sapiens LIF-AS2 in Comparative Toxicogenomics Database, through Pathway Commons

LIF-AS2 is affected by aristolochic acid A [PMID 33212167].